Organism: Homo sapiens

Receptors in cell-cell communication lists:
LIFR (Leukemia inhibitory factor receptor): listed by Kirouac 2010

Ligand: leukemia inhibitory factor (LIF)